Organism: Homo sapiens
Source: miRTarBase
Content: experimentally tested microRNA to target interactions; genes are those of the organism named

Repressed targets with strong evidence (36):
- AQP5 (aquaporin 5): Luciferase reporter assay, qRT-PCR; PMID 31922312
- ATXN1 (ataxin 1): Luciferase reporter assay, qRT-PCR, Western blot; PMID 18758459
- BCL2L11 (BCL2 like 11): Luciferase reporter assay; Luciferase reporter assay (site CUGGCUUACUUGUGUUUUGCACU, CUGGCUUACUUGUGUGUGTAACU); PMID 18728182, 20190740
- BCL3 (BCL3 transcription coactivator): Immunohistochemistry, Luciferase reporter assay, qRT-PCR, Western blot (site UCUUCGGGACCAGGAUUUGCACA, UCUUCGGGACCAGGAAUAGGAGA); PMID 27572553
- BMPR2 (bone morphogenetic protein receptor type 2): Luciferase reporter assay; PMID 24145352
- CCL1 (C-C motif chemokine ligand 1): Immunohistochemistry (IHC), Luciferase reporter assay, qRT-PCR, Western blotting (site uugauaagcuauguugUUGCACu); PMID 33364805
- CIT (citron rho-interacting serine/threonine kinase): HITS-CLIP, luciferasereporterassay, westernblotting, qrt-pcr, microarray; PMID 32705161
- CLOCK (clock circadian regulator): HITS-CLIP, PAR-CLIP, luciferasereporterassay, qrt-pcr; PMID 31569141
- CUL5 (cullin 5): qRT-PCR, Western blot (site CGCGGATCCAACTATATTTTGCCAATCAC, CATTCCCTTCATGATCGAGACTCTTTGACAG); PMID 22561557
- CYP19A1 (cytochrome P450 family 19 subfamily A member 1): Luciferase reporter assay; PMID 23438603
- DNMT1 (DNA methyltransferase 1): Luciferase reporter assay; PMID 23306545
- ESR1 (estrogen receptor 1): Western blot, qRT-PCR, Luciferase reporter assay; PMID 19706389
- F8 (coagulation factor VIII): Luciferase reporter assay, Western blotting, qRT-PCR; PMID 32789639
- GCM1 (GCM transcription factor 1): Luciferase reporter assay; PMID 23438603
- HIPK1 (homeodomain interacting protein kinase 1): Immunofluorescence, Luciferase reporter assay, Microarray, qRT-PCR, Western blot; PMID 23868977
- HIPK3 (homeodomain interacting protein kinase 3): Luciferase reporter assay; PMID 17575136
- HOXA9 (homeobox A9): Luciferase reporter assay, Western blotting, qRT-PCR (site AGCUUGAAUAUUGUUUUUGCACC); PMID 31564891
- MTOR (mechanistic target of rapamycin kinase): Luciferase reporter assay, Western blotting, Immunohistochemistry (IHC), Immunofluorescence; PMID 33332749
- MTUS1 (microtubule associated scaffold protein 1): Luciferase reporter assay, qRT-PCR, Western blot; PMID 28364280
- MXD1 (MAX dimerization protein 1): Luciferase reporter assay, qRT-PCR, Western blot; PMID 24675462
- MYCN (MYCN proto-oncogene, bHLH transcription factor): Reporter assay; PMID 21654684
- MYLIP (myosin regulatory light chain interacting protein): Luciferase reporter assay; PMID 17575136
- PITX1 (paired like homeodomain 1): Luciferase reporter assay, Western blot; PMID 25643913
- PKNOX1 (PBX/knotted 1 homeobox 1): Luciferase reporter assay; PMID 27123834
- PPP2R5E (protein phosphatase 2 regulatory subunit B'epsilon): Luciferase reporter assay (site UUAACAUCUUUUUCUUUUGCACA, UUAACAUCUUUUUCUGUGYAACA); Luciferase reporter assay (site UUAACAUCUUUUUCUUUUGCACA); PMID 20190740, 27720936
- PRKAA1 (protein kinase AMP-activated catalytic subunit alpha 1): Luciferase reporter assay (site CGUUUUGGAAUGCAAUUUGCACA, CGUUUUGGAAUGCAAGUGTAACA); PMID 20190740
- PTEN (phosphatase and tensin homolog): Luciferase reporter assay, qRT-PCR, Western blot; Luciferase reporter assay (site UUCACGUCCUACCCCUUUGCACU, AAUGAGUUUUGCAGUUUUGCACA); qRT-PCR, Western blot; In situ hybridization, Luciferase reporter assay, qRT-PCR, Western blot; Luciferase reporter assay, qRT-PCR, Western blot, Other, HITS-CLIP, In situ hybridization (site AAUGAAUUUUGCAGUUUUGCACA); Luciferase reporter assay, qRT-PCR (site ugAAUUUUGCA----GUUUUGCACa); Luciferase reporter assay, Western blotting, qRT-PCR, in vitro cullelar assays (site UUCACAUCCUACCCCUUUGCACU); PMID 20008935, 20190740, 23603256, 23824915, 33537818, 34956421, 36908850
- RAP1B (RAP1B, member of RAS oncogene family): Luciferase reporter assay, qRT-PCR (site UUUGCACA); PMID 35352515
- SMAD4 (SMAD family member 4): Luciferase reporter assay; PMID 23998804
- SOCS1 (suppressor of cytokine signaling 1): Luciferase reporter assay, Western blot; PMID 18728182
- SOCS3 (suppressor of cytokine signaling 3): HITS-CLIP, luciferasereporterassay, westernblotting, qrt-pcr; PMID 31667786
- TGFBR2 (transforming growth factor beta receptor 2): Luciferase reporter assay (site CAAUAGCCAAUAACAUUUGCACU); Luciferase reporter assay, qRT-PCR, Western blot; Microarray, qRT-PCR, Sequencing, Other, HITS-CLIP, PAR-CLIP, Luciferase reporter assay, westernblotting; PMID 27098600, 28083843, 20144731, 31591389
- TLR2 (toll like receptor 2): Luciferase reporter assay, qRT-PCR, Western blot (site UAAGAGUGGCAUAGUAUUUGCAUA); PMID 22105995
- TNFAIP3 (TNF alpha induced protein 3): Luciferase reporter assay, qRT-PCR, Western blot (site AAAAAGUAUUUGAAAUUUGCACAU, AAAAAGUAUUUGAAAUCCATGCAU); PMID 27919278
- TNFRSF12A (TNF receptor superfamily member 12A): HITS-CLIP, luciferasereporterassay, westernblotting, qrt-pcr; PMID 32696503
- TP53 (tumor protein p53): Immunoblot, Immunohistochemistry, Luciferase reporter assay, qRT-PCR; PMID 24742936

Tested and not found to be a functional target (6):
- BACE1 (beta-secretase 1): Luciferase reporter assay, Reporter assay;Other; PMID 18434550
- TGFB1 (transforming growth factor beta 1): qRT-PCR; PMID 23433743
- ARID4B (AT-rich interaction domain 4B): Luciferase reporter assay; PMID 17575136
- CREB1 (cAMP responsive element binding protein 1): qRT-PCR; PMID 23433743
- KAT2B (lysine acetyltransferase 2B): Western blot, Luciferase reporter assay; PMID 18728182
- NCOA3 (nuclear receptor coactivator 3): Western blot; PMID 19706389

Weak evidence from CLASH, PMID 23622248 (14):
- ALAD (aminolevulinate dehydratase)
- AP2B1 (adaptor related protein complex 2 subunit beta 1)
- DEGS1 (delta 4-desaturase, sphingolipid 1)
- EIF3L (eukaryotic translation initiation factor 3 subunit L)
- ELOVL5 (ELOVL fatty acid elongase 5)
- MRPL32 (mitochondrial ribosomal protein L32)
- NCBP2 (nuclear cap binding protein subunit 2)
- NUTF2 (nuclear transport factor 2)
- RAB21 (RAB21, member RAS oncogene family)
- TMBIM6 (transmembrane BAX inhibitor motif containing 6)
- TPGS2 (tubulin polyglutamylase complex subunit 2)
- TSC22D3 (TSC22 domain family member 3)
- ZFHX4 (zinc finger homeobox 4)
- ZNF507 (zinc finger protein 507)

Weak evidence from HITS-CLIP, PMID 19536157 (2):
CHERP, TMTC1

Weak evidence from HITS-CLIP, PMID 22473208 (228):
PCDH10, GIGYF1, CHEK1, HNRNPU, RAPGEF4, VPS26C, ATG2B, ACBD5, B4GALT1, VAMP1, REEP3, RPS4Y1, SLC30A7, SERBP1, RBM25, CCDC137, MBNL2, SLC9A1, MACIR, ATG5, RAB2B, RNF216, EFR3A, MIGA1, SUZ12,
BEND3, IKZF1, RAPGEF6, BRD9, SCD, NUFIP2, CBX7, KIF3A, CBX5, NIPA1, BTF3L4, IDNK, GMFB, TP53INP1, EEIG1, CHD9, DAD1, ANKIB1, STX6, KLHL3, ANGEL2, NRBP1, PDE4A, KHDC4, ATPAF1,
LOC613266, PGK1, TNFRSF1B, OTUD7B, SMAD5, HECW2, PLAU, ABHD17C, ARPP19, AZIN1, ARFGEF1, MTMR12, ARPIN, KLHL20, RAP1A, PPARA, FRS2, EPN2, EVI5L, FOXP1, ANKRD12, RNF167, PIK3R3, DENND6A, AFTPH,
SGK1, SLC27A1, RAB8B, SF3B3, MIER1, GPAM, MAP3K1, WDR1, SNX17, STK4, CCNT2, RAN, GIT2, TGOLN2, SMG1, SEC63, SIVA1, SLC37A1, TNIP1, BCL7A, FZD6, RASSF5, ATXN7, GINS1, PNRC1,
DCP2, MAPK14, KLHL42, PLXNC1, ZNF800, SDE2, ARAP2, STX12, OCRL, ADSS2, RELCH, S1PR2, FKBP15, GET3, CAMSAP2, RAB18, CAMTA1, TRAK2, CC2D1A, LIN9, CNOT7, BCL7B, MECP2, WNT10A, LCLAT1,
COQ10B, WAC, PRR14L, MRTFB, FRMD6, AFF1, C2orf42, ATG16L1, MCM3AP-AS1, FBXO10, KLHDC2, MACF1, HIC1, ARL8A, AMMECR1L, ELMOD2, ATG14, CLIC4, VPS37B, TMEM106B, CCNA2, EIF4E2, HNRNPUL1, SACK1D, CAB39,
PIGS, DEF8, ARMC8, RAB14, GSKIP, SLC38A2, PRKN, TNKS, ZBTB18, PAICS, RCOR1, SEC61A1, MAP2K3, ATP6V0E1, EPS15, SPTSSA, NKAPD1, SBF2, ZBTB7B, RIMOC1, MFSD6, INO80, PGM2L1, C5orf24, TFB1M,
DDX3Y, BTBD7, NAPB, WDR20, RAPGEF2, RGL1, NPTN, GAK, XIAP, MAP3K14, FN3KRP, MBD4, MLEC, GPR137B, ITPR1, ZNF526, NUP54, FXR1, DUT, SLC9A6, RASA1, FAS, ZMYND11, MEF2A, CCSER2,
ENPP4, ZNF107, NF1, SLC25A12, RAF1, ATP6V1B2, EHD1, ACSL4, FNDC3A, KLF13, TNPO2, TENT5C, HDAC4, SEPHS2, SH3KBP1, MSMO1, WNK1, AHDC1, FBXO48, ADIPOR2, RBBP8, SEL1L, PHF13, GRSF1, EXOC7,
ZDHHC7, DHX40, GATAD2B

Weak evidence from HITS-CLIP, PMID 23313552 (5):
- BAMBI (BMP and activin membrane bound inhibitor)
- BTG1 (BTG anti-proliferation factor 1)
- CEMIP2 (cell migration inducing hyaluronidase 2)
- KITLG (KIT ligand)
- STAT5B (signal transducer and activator of transcription 5B)

Weak evidence from HITS-CLIP, PMID 23706177 (3):
- UBL3 (ubiquitin like 3)
- MTHFD1 (methylenetetrahydrofolate dehydrogenase, cyclohydrolase and formyltetrahydrofolate synthetase 1)
- DIP2A (DIP2 acetate--CoA ligase A)

Weak evidence from HITS-CLIP, PMID 23824327 (8):
- MTX3 (metaxin 3)
- HOMER1 (homer scaffold protein 1)
- ODF4 (outer dense fiber of sperm tails 4)
- C6orf132 (chromosome 6 open reading frame 132)
- PTCD2 (pentatricopeptide repeat domain 2)
- NFIA (nuclear factor I A)
- MBD3 (methyl-CpG binding domain protein 3)
- ETV3 (ETS variant transcription factor 3)

Weak evidence from HITS-CLIP, PMID 27418678 (2):
- RPAP2 (RNA polymerase II associated protein 2)
- ZNF618 (zinc finger protein 618)

Weak evidence from Immunoprecipitaion, PMID 22382630 (24):
KAT2A, PIWIL4, SWT1, ST13, MYBL2, WDFY2, NDFIP1, ABCA2, SIRPB2, USP34, PSG4, RNASE1, REM1, ARHGEF28, FAM218A, CASQ1, MED28, ALKBH6, BTN2A2, TTC9C, GRK4, ESRRB, SGSM3, TMEM107

Weak evidence from PAR-CLIP, HITS-CLIP, PMID 21572407 (1):
- WNK3 (WNK lysine deficient protein kinase 3)

Weak evidence from PAR-CLIP, PMID 20371350 (12):
ARPIN-AP3S2 CCDC80 CEP43 CLVS2 HPRT1 KCNJ2 PABPC4L PRRG4 RACGAP1 ZDHHC18 ZNF544 ZNF680

Weak evidence from PAR-CLIP, PMID 21572407 (58):
- AGO3 (argonaute RISC catalytic component 3)
- ALG1 (ALG1 chitobiosyldiphosphodolichol beta-mannosyltransferase)
- ARC (activity regulated cytoskeleton associated protein)
- ARHGEF26 (Rho guanine nucleotide exchange factor 26)
- BMP3 (bone morphogenetic protein 3)
- BRWD1 (bromodomain and WD repeat domain containing 1)
- CALM1 (calmodulin 1)
- CASZ1 (castor zinc finger 1)
- CBY1 (chibby 1, beta catenin antagonist)
- CEP55 (centrosomal protein 55)
- CERCAM (cerebral endothelial cell adhesion molecule)
- CFL2 (cofilin 2)
- CHEK2 (checkpoint kinase 2)
- CREBRF (CREB3 regulatory factor)
- DBN1 (drebrin 1)
- DCUN1D3 (defective in cullin neddylation 1 domain containing 3)
- DEPDC1 (DEP domain containing 1)
- DSN1 (DSN1 component of MIS12 kinetochore complex)
- DYNC1LI2 (dynein cytoplasmic 1 light intermediate chain 2)
- GDNF (glial cell derived neurotrophic factor)
- GFPT1 (glutamine--fructose-6-phosphate transaminase 1)
- GNPTAB (N-acetylglucosamine-1-phosphate transferase subunits alpha and beta)
- HNRNPF (heterogeneous nuclear ribonucleoprotein F)
- ITGA2 (integrin subunit alpha 2)
- JAZF1 (JAZF zinc finger 1)
- MAVS (mitochondrial antiviral signaling protein)
- MBNL3 (muscleblind like splicing regulator 3)
- MCC (MCC regulator of Wnt signaling pathway)
- MFF (mitochondrial fission factor)
- MPRIP (myosin phosphatase Rho interacting protein)
- NDRG1 (N-myc downstream regulated 1)
- NFATC2IP (nuclear factor of activated T cells 2 interacting protein)
- PRICKLE2 (prickle planar cell polarity protein 2)
- PURG (purine rich element binding protein G)
- RBM38 (RNA binding motif protein 38)
- RLIM (ring finger protein, LIM domain interacting)
- RORA (RAR related orphan receptor A)
- RPF2 (ribosome production factor 2 homolog)
- SFTPA1 (surfactant protein A1)
- SLC6A8 (solute carrier family 6 member 8)
- SLC7A11 (solute carrier family 7 member 11)
- SMOC1 (SPARC related modular calcium binding 1)
- SNX5 (sorting nexin 5)
- SOX6 (SRY-box transcription factor 6)
- STOX2 (storkhead box 2)
- TMEM117 (transmembrane protein 117)
- TMEM138 (transmembrane protein 138)
- TNFRSF11A (TNF receptor superfamily member 11a)
- TXLNG (taxilin gamma)
- UBE2A (ubiquitin conjugating enzyme E2 A)
- USP13 (ubiquitin specific peptidase 13)
- VPS37A (VPS37A subunit of ESCRT-I)
- WASL (WASP like actin nucleation promoting factor)
- WBP4 (WW domain binding protein 4)
- ZIC5 (Zic family zinc finger 5)
- ZNF138 (zinc finger protein 138)
- ZNF367 (zinc finger protein 367)
- ZNF772 (zinc finger protein 772)

Weak evidence from PAR-CLIP, PMID 22012620 (8):
PFN1, MALT1, TMEM64, SLC12A7, DGKH, PAFAH1B2, TGIF1, HADHB

Weak evidence from PAR-CLIP, PMID 22100165 (1):
POLI

Weak evidence from PAR-CLIP, PMID 22291592 (1):
NUS1

Weak evidence from PAR-CLIP, PMID 23446348 (29):
CEP170 DCC DDX3X EIF4A2 ERCC4 FYRD1 GRB10 KPNA6 LMLN LZIC MCRIP2 MED12L MOB1B MRPL17 PALM2AKAP2 PFN2 PPTC7 QKI RBM20 RRAGD SATB1 SESN3 SLC46A1 UBE2D3 UBN2
USP8 ZBTB47 ZNF134 ZNF154

Weak evidence from PAR-CLIP, PMID 23592263 (41):
CD164 DICER1 MMGT1 STX16 SLC48A1 MAP3K9 FOXQ1 ZFYVE9 MIGA2 FBLIM1 YY1 TMOD3 KIF13A RHOB MTMR6 PTPRB DLG5 H4C14 TNFRSF10B WNT7B SOX4 WDR45B ELL2 MLLT10 ANKRD50
CAPRIN2 ABHD14B AGPAT5 TNRC6A H4C15 ACTB NACC1 PPP6R1 BRWD3 CGAS ZFYVE26 EOGT IMPDH1P11 KLHL11 THBS1 YTHDF1

Weak evidence from PAR-CLIP, PMID 23708386 (1):
- NICN1 (nicolin 1, tubulin polyglutamylase complex subunit)

Weak evidence from PAR-CLIP, PMID 24398324 (10):
NRBF2, SKIL, ZMAT3, PHLDA3, MAPK1, RNF44, PLEKHF2, G3BP2, PTBP2, TRIM37

Weak evidence from PAR-CLIP, PMID 26701625 (5):
DCBLD2, CSNK2A1, PKM, PHLDA1, EREG

Weak evidence from PAR-CLIP, PMID 27292025 (5):
B3GALNT2, DSEL, IFITM1, TPRG1L, ZNF423

Weak evidence from Sequencing, PAR-CLIP, PMID 20371350 (33):
CYP2U1 PATL1 BLCAP CCNL1 ZBTB4 SECISBP2L HBP1 CNOT4 PHAF1 SERINC3 TRPC3 SPART NACC2 ARHGAP1 PPP1R15B ZFAND5 LDLR MBNL1 FBXO28 ATMIN WDR26 RNF11 PDRG1 RAB5B ARHGAP12
CLIP1 CREBL2 SEMA4C MID1IP1 RRAS2 CCND2 ABHD5 AP3S2

Weak evidence from Sequencing, PMID 20371350 (184):
ACVR1, ADGRL2, ADRM1, AGO1, ALG2, ANKRD10, ANKRD52, ARHGAP11A, ARL6IP1, ARRDC3, ATF2, ATM, ATP6V1C1, ATXN7L1, BAHD1, BTBD10, BTBD3, C11orf96, CA13, CAMSAP1, CCAR2, CD2AP, CD46, CDK19, CENPN,
CEP350, CGN, CNOT6, COX10, CPD, CPPED1, CREB3L2, CSNK1G1, CTR9, DAAM2, DCAF7, DCAF8, DDX6, DERL1, DMXL2, DNAJA2, DYNLL2, E2F8, EGLN3, ELOVL4, ENPP5, EPC1, ESYT1, FAT3, FBXO8,
FYCO1, GFOD1, GMEB2, GPATCH8, HABP4, HARS1, HEG1, HHEX, HIF1AN, HMGCS1, HNRNPA1, HOXA5, HOXC8, IER3IP1, IMPDH1, JARID2, KATNAL1, KCTD10, KCTD20, KICS2, KLF10, KLHL21, KMT5B, LBR, LONRF1,
LPGAT1, LRIG3, LRP8, LTN1, MAP7, MAPRE3, MB21D2, MBOAT7, MEF2D, MOSPD2, MPHOSPH9, MREG, MRPL19, MTCL2, MTRR, NCKAP5, NDEL1, NDUFB2, NFIB, NR3C1, NR3C2, OTUD1, OTUD4, PALLD, PDE4D,
PDZD11, POGZ, PPP6R2, PRKACB, PRUNE2, PSAP, PSMD9, PTP4A1, PTPN4, PTPRG, PXYLP1, RAB1A, RAB34, RAP2C, RASSF1, RASSF2, RDH11, RHEBL1, RNF111, RNF145, RNF41, ROR1, RPA2, SAMD1, SAMD8,
SEC23B, SEL1L3, SEMA6B, SESTD1, SGTB, SHCBP1, SIX4, SLAIN1, SLC35D1, SLC44A1, SLC4A7, SLMAP, SMARCA2, SMCR8, SMYD2, SNAPIN, SOCS4, SON, SPATA2, SPTY2D1, SRSF7, STEAP2, STK38, SYBU, TAF4,
TBC1D13, TBC1D25, TBC1D4, TCF4, TENT2, TENT5A, TES, THOP1, TMEM45A, TMEM9B, TNRC6B, TOM1L2, TRIM2, TRIM33, TRIM59, USP37, VAMP3, VPS4B, WBP1L, WBP2, WDR33, WEE1, XYLT2, YTHDC1, ZCCHC14,
ZER1, ZMYM2, ZNF217, ZNF417, ZNF521, ZNF567, ZNF644, ZNF711, ZNF721

Weak evidence from qRT-PCR, PMID 25617127 (1):
- PTENP1 (phosphatase and tensin homolog pseudogene 1)

microRNA: hsa-miR-19b-3p
